Organism: Homo sapiens
Source: TRRUST v2
Content: regulatory links found by sentence-based text mining and checked by hand

Activated targets (4):
- CYBB (cytochrome b-245 beta chain): PMID 9593745
- IL1B (interleukin 1 beta): PMID 17386941
- NCF2 (neutrophil cytosolic factor 2): PMID 10570299
- NF1 (neurofibromin 1): PMID 15371411

Repressed targets (3):
- CD68 (CD68 molecule): PMID 12676954
- GAS2 (growth arrest specific 2): PMID 20679491
- TLR3 (toll like receptor 3): PMID 21220691

Targets, direction not stated (4):
- IL10 (interleukin 10): PMID 20709027
- IL12A (interleukin 12A): PMID 16622221
- TLR4 (toll like receptor 4): PMID 10734131
- CFLAR (CASP8 and FADD like apoptosis regulator): PMID 19155307

Transcription factor: IRF8 (interferon regulatory factor 8)
